Grm2 (glutamate metabotropic receptor 2)
Rattus norvegicus, PhosphoSitePlus regulatory sites

Protein type: GPCR, family 3; Membrane protein, integral; Membrane protein, multi-pass; Receptor, GPCR
UniProt: P31421

Modified sites with a known effect (1):
- S843 phosphorylation: GSAAPRAsANLGQGS | function: molecular association, regulation; activity, inhibited | protein binding: G-alpha 15 (disrupted) | PMID 10908604
